(2E,12Z,15Z,18Z,21Z,24Z,27Z)-triacontaheptaenoyl-CoA (cpd40752) in ModelSEED biochemistry

formula C51H76N7O17P3S, charge -4; SMILES CC/C=C\C/C=C\C/C=C\C/C=C\C/C=C\C/C=C\CCCCCCCC/C=C/C(=O)SCCNC(=O)CCNC(=O)[C@H](O)C(C)(C)COP(=O)([O-])OP(=O)([O-])OC[C@H]1O[C@@H](n2cnc3c(N)ncnc32)[C@H](O)[C@@H]1OP(=O)([O-])[O-]; InChIKey NCGGYQPDQZXXHV-HFIYAFHYSA-J

Synonyms: (2E,12Z,15Z,18Z,21Z,24Z,27Z)-triacontaheptaenoyl-coenzyme A(4-); 2trans,12cis,15cis,18cis,21cis,24cis,27cis-triacontaheptaenoyl-CoA(4-); 3'-phosphonatoadenosine 5'-{3-[(3R)-3-hydroxy-4-({3-[(2-{[(2E,12Z,15Z,18Z,21Z,24Z,27Z)-triaconta-2,12,15,18,21,24,27-heptaenoyl]sulfanyl}ethyl)amino]-3-oxopropyl}amino)-2,2-dimethyl-4-oxobutyl] diphosphate}

ChEBI 76497

Formed in:
- (3R)-hydroxy-(12Z,15Z,18Z,21Z,24Z,27Z)-triacontahexaenoyl-CoA <=> H2O + (2E,12Z,15Z,18Z,21Z,24Z,27Z)-triacontaheptaenoyl-CoA (rxn51021)
Consumed in:
- NADPH + H+ + (2E,12Z,15Z,18Z,21Z,24Z,27Z)-triacontaheptaenoyl-CoA => NADP + (12Z,15Z,18Z,21Z,24Z,27Z)-triacontahexaenoyl-CoA (rxn51022)